Adenosylcobalamin biosynthesis in Saccharolobus islandicus (strain L.S.2.15 / Lassen #1) (Sulfolobus islandicus)

Class: Cofactor biosynthesis

Sub-pathway: cob(II)yrinate a,c-diamide from sirohydrochlorin (anaerobic route)
Step 1 of 10: Sirohydrochlorin cobaltochelatase, gene cbiX (LS215_1822), UniProt C3MR05, EC 4.99.1.3
  Co-sirohydrochlorin + 2 H(+) = sirohydrochlorin + Co(2+) [RHEA:15893]
  Evidence for the pathway: by sequence model
Step 6 of 10: Cobalt-precorrin-5B C(1)-methyltransferase, gene cbiD (LS215_0111), UniProt C3MJI6, EC 2.1.1.195
  Co-precorrin-5B + S-adenosyl-L-methionine = Co-precorrin-6A + S-adenosyl-L-homocysteine [RHEA:26285]
  Function: Catalyzes the methylation of C-1 in cobalt-precorrin-5B to form cobalt-precorrin-6A.
  Evidence for the pathway: by sequence model
Step 8 of 10: Probable cobalt-precorrin-6B C(15)-methyltransferase (decarboxylating), gene cbiT (LS215_0110), UniProt C3MJI5, EC 2.1.1.196
  Co-precorrin-6B + S-adenosyl-L-methionine = Co-precorrin-7 + S-adenosyl-L-homocysteine + CO2 [RHEA:36067]
  Function: Catalyzes the methylation of C-15 in cobalt-precorrin-6B followed by the decarboxylation of C-12 to form cobalt-precorrin-7.
  Evidence for the pathway: by sequence model

Sub-pathway: adenosylcobalamin from cob(II)yrinate a,c-diamide
Step 7 of 7: Adenosylcobinamide-GDP ribazoletransferase, gene cobS (LS215_2295), UniProt C3MJX7, EC 2.7.8.26
  alpha-ribazole + adenosylcob(III)inamide-GDP = adenosylcob(III)alamin + GMP + H(+) [RHEA:16049]
  alpha-ribazole 5'-phosphate + adenosylcob(III)inamide-GDP = adenosylcob(III)alamin 5'-phosphate + GMP + H(+) [RHEA:23560]
  Cofactors: Mg(2+)
  Location: Cell membrane; Multi-pass membrane protein
  Function: Joins adenosylcobinamide-GDP and alpha-ribazole to generate adenosylcobalamin (Ado-cobalamin). Also synthesizes adenosylcobalamin 5'-phosphate from adenosylcobinamide-GDP and alpha-ribazole 5'-phosphate.
  Evidence for the pathway: by sequence model
